MNXR167103: reaction in the MetaNetX namespace

Reaction: octadecanoyl-CoA + 1-hexadecanoyl-sn-glycero-3-phospho-(1D-myo-inositol) = 1-hexadecanoyl-2-octadecanoyl-sn-glycero-3-phospho-(1D-myo-inositol) + CoA
Mass and charge balanced.
Compounds:
- octadecanoyl-CoA (MNXM1104352; chebi:57394), C39H66N7O17P3S, charge -4, SMILES CCCCCCCCCCCCCCCCCC(=O)SCCNC(=O)CCNC(=O)[C@H](O)C(C)(C)COP(=O)([O-])OP(=O)([O-])OC[C@H]1O[C@@H](N2C=NC3=C2N=CN=C3N)[C@H](O)[C@@H]1OP(=O)([O-])[O-]
- 1-hexadecanoyl-sn-glycero-3-phospho-(1D-myo-inositol) (MNXM1104719; chebi:72833), C25H48O12P, charge -1, SMILES CCCCCCCCCCCCCCCC(=O)OC[C@@H](O)COP(=O)([O-])O[C@@H]1[C@H](O)[C@H](O)[C@@H](O)[C@H](O)[C@H]1O
- 1-hexadecanoyl-2-octadecanoyl-sn-glycero-3-phospho-(1D-myo-inositol) (MNXM680590; chebi:72836), C43H82O13P, charge -1, SMILES CCCCCCCCCCCCCCCCCC(=O)O[C@H](COC(=O)CCCCCCCCCCCCCCC)COP(=O)([O-])O[C@@H]1[C@H](O)[C@H](O)[C@@H](O)[C@H](O)[C@H]1O
- CoA (MNXM727276; chebi:57287), C21H32N7O16P3S, charge -4, SMILES CC(C)(COP(=O)([O-])OP(=O)([O-])OC[C@H]1O[C@@H](N2C=NC3=C2N=CN=C3N)[C@H](O)[C@@H]1OP(=O)([O-])[O-])[C@@H](O)C(=O)NCCC(=O)NCCS

The same reaction in each source database:
- Rhea 35875: 1-hexadecanoyl-sn-glycero-3-phospho-(1D-myo-inositol) + octadecanoyl-CoA = 1-hexadecanoyl-2-octadecanoyl-sn-glycero-3-phospho-(1D-myo-inositol) + CoA
